MNXR154053: Transport of 5-Amino-4-Oxopentanoate, Proton Symport

Reaction: 2 PMF [side 1] + 5-aminolevulinate [side 1] = 2 PMF [side 2] + 5-aminolevulinate [side 2]
Mass and charge balanced. Transport between compartments.
Compounds:
- PMF (MNXM01; mnx:PMF), H, charge 1, SMILES [H+]
- 5-aminolevulinate (MNXM405; chebi:356416), C5H9NO3, charge 0, SMILES [NH3+]CC(=O)CCC(=O)[O-]

The same reaction in each source database:
- BiGG 5AOPt (Transport of 5-Amino-4-Oxopentanoate, Proton Symport): 2 H+ [extracellular] + 5-Amino-4-oxopentanoate [extracellular] = 5-Amino-4-oxopentanoate [cytosol] + 2 H+ [cytosol]
- VMH 5AOPt: 2 h [cytosol] + 5-Amino-4-oxopentanoate [cytosol] => 2 h [extracellular] + 5-Amino-4-oxopentanoate [extracellular]
